N6-(((4-(4-aminobenzyl)phenyl)amino)carbonyl)lysine
Rattus norvegicus, Comparative Toxicogenomics Database, MeSH C547594

Interactions in context:
- [4,4'-diphenylmethane diisocyanate binds to ALB protein] which results in increased chemical synthesis of N6-(((4-(4-aminobenzyl)phenyl)amino)carbonyl)lysine (PMID 19928878)
